Cadmium
unidentified dogfish, Comparative Toxicogenomics Database, MeSH D002104

Effects on cell and tissue processes:
- Adenosine Triphosphate affects the reaction [Cadmium results in decreased phosphatase activity], in Salt Gland (PMID 8393220)
- Cadmium results in decreased phosphatase activity, in Salt Gland (PMID 8393220)
- Magnesium affects the reaction [Cadmium results in decreased phosphatase activity], in Salt Gland (PMID 8393220)
